Curated chemical-gene interactions, Comparative Toxicogenomics Database (part 2 of 37)
Organism: Rattus norvegicus

- Myh3, Myh4, Myh6, Myh7, Myh7b, Myh8, Myh9, Myl1, Myl3, Myl4, Myl6b, Myl7, Mylk2, Mylk3, Myl11, Mymk, Myo10, Myo15a, Myo15b, Myo16, Myo18a, Myo1a, Myo1f, Myo1g, Myo3b, Myo5b, Myo5c, Myo7b, Myocd, Myod1, Myog, Myom1, Myom2, Myorg, Myot, Myoz2, Mypn, Mypop, Mysm1, Myt1, Myt1l, Mzb1, N4bp2, N4bp2l1, Naa25, Naa40, Naaladl1, Naaladl2, Nab1, Nabp1, Nacc1, Nadsyn1, Nagpa, Naif1, Naip6, Nalcn, Nalf1, Nalf2, Nanog, Nanos1, Nanos2, Nap1l1, Nap1l5, Napb, Napepld, Napg, Napsa, Nars2, Nat10, Nat14, Nat3, Nat8, Nat8l, Nat9, Nav3, Ncald, Ncam1, Ncam2, Ncapd3, Ncapg, Ncapg2, Ncaph, Nccrp1, Ncf2, Ncf4, Nckap1l, Nckap5, Ncmap, Ncoa2, Ncoa3, Ncoa5, Ncr1, Ncr3, Ncr3lg1, mt-Nd2, mt-Nd4, mt-Nd4l, mt-Nd6, Ndc1, Ndc80, Ndnf, Ndor1, Ndst1, Ndst3, Ndst4, Ndufa7, Ndufaf2, Neb, Nebl, Necab1, Necab3, Nectin3, Nectin4, Nedd1, Nefh, Nefl, Negr1, Neil1, Neil3, Nek10, Nek11, Nek9, Nell2, Nemp2, Neo1, Net1, Neto1, Neto2, Neu4, Neurl1, Neurl1b, Neurl2, Neurod4, Neurod6, Neurog1, Neurog2, Neurog3, Nexmif, Nf1, Nfasc, Nfatc4, Nfe2, Nfe2l3, Nfya, Nfyc, Ngb, Ngef, Ngfr, Ngp, Nhej1 (PMID 25181051)
- Nherf1, Nherf2, Nherf4, Nhlh1, Nhlh2, Nhlrc2, Nhlrc3, Nhp2, Nhs, Nhsl1, Nid1, Nim1k, Nipal3, Nipal4, Nipsnap3b, Nkain4, Nkap, Nkapl, Nkd1, Nkg7, Nkrf, Nkr-p1c, Nkx1-1, Nkx1-2, Nkx2-1, Nkx2-3, Nkx2-5, Nkx2-6, Nkx2-8, Nkx3-2, Nkx6-2, Nkx6-3, Nlgn1, Nlgn3, Nln, Nlrp1a, Nlrp10, Nlrp12, Nlrp3, Nlrp4, Nlrp4a, Nlrp4b, Nlrp5, Nlrp6, Nlrp9, Nme6, Nme8, Nme9, Nmnat1, Nmu, Nmur1, Nmur2, Nobox, Noc3l, Nod2, Nodal, Nol4l, Nol6, Nomo1, Nos1, Nostrin, Notch2, Notch3, Noto, Notum, Nova1, Nova2, Nox1, Nox3, Nox4, Noxo1, Noxred1, Npas4, Npffr1, Npffr2, Nphs1, Nphs2, Npm2, Npm3, Nppa, Nppb, Npr3, Nps, Nptx1, Nptxr, Npvf, Npw, Npy1r, Npy2r, Npy5r, Nr1h3, Nr1h4, Nr1h5, Nr1i2, Nr1i3, Nr2e1, Nr2f1, Nr2f2, Nr4a3, Nr6a1, Nrap, Nrarp, Nrde2, Nrep, Nrg1, Nrg2, Nrg3, Nrip1, Nrk, Nrl, Nrn1, Nrn1l, Nrp2, Nrros, Nrsn1, Nrsn2, Nrtn, Nrxn1, Nrxn2, Nsf, Nsg1, Nsl1, Nsun4, Nsun5, Nt5c1b, Nt5dc1, Nt5dc3, Nt5m, Ntaq1, Ntm, Ntmt2, Ntn1, Ntn4, Ntn5, Ntng1, Ntrk1, Nts, Ntsr1, Ntsr2, Nuak1, Nudcd1, Nudt1, Nudt11, Nudt12, Nudt15, Nuf2, Nuggc, Nup210l, Nup42, Nupr2 (PMID 25181051)
- Nusap1, Nutm1, Nvl, Nwd2, Nxf3, Nxnl1, Nxpe1, Nxpe4, Nxpe5, Nxph1, Nxph2, Nxt2, Oas1f, Oas2, Oaz3, Obi1, Obp1f, Obp2a, Obp2b, Obscn, Oc90, Ocm, Odad1, Odad2, Odam, Odf4, Odr4, Ogfod1, Ogfod2, Ogfrl1, Oip5, Oit3, Olah, Olfm2, Olfm3, Olfm4, Olfml2a, OLFR197, OLFR426, OLFR899, OLFR908, Olig2, Olig3, Olr1049, Olr1481, Olr1493, Olr271-ps1, Olr36, Olr936, Oma1, Omd, Omp, Oosp2, Opa3, Opalin, Opcml, OPN1LW, Opn1sw, Opn4, Opn5, Oprk1, Oprl1, Oprm1, Optc, Or10a3, Or10a4, Or10a48, Or10a49, Or10a5, Or10aa1, Or10aa3, Or10ab4, Or10ab5, Or10ac1, Or10ad1, OR10AD1B, OR10AG1, Or10ag52b, OR10AG56, Or10ag57, Or10ag58, Or10ag59b, OR10AK12, Or10ak13, Or10ak14, OR10AK8, Or10al6, Or10al7, Or10am5, OR10B1, Or10d1, Or10d1b, OR10D1C, Or10d3, Or10d4, Or10d4b, Or10d4c, Or10d5, Or10d5b, Or10d5j, Or10d5jl, OR10G2, OR10G3B, OR10G4, OR10H2, Or10j3, Or10j5, Or10k2, Or10n1, Or10n7, Or10p1, Or10q1, Or10q12, Or10s1, Or10v1, Or10v9, Or10w1, Or10x1, Or10z1, OR11A1, Or11g1, Or11g2, Or11g24, Or11h4, Or11h6, Or11i1, OR11L1, Or11n2, OR12D14-PS1, OR12D15, Or12d17, Or12e1, Or12e10, OR12E13, Or12e7, Or12e8, Or12e9, Or12j2, Or12j5, Or12k5, Or12k7, Or12k7b, Or13a1, OR13A17, OR13A20, Or13a25, Or13a26, Or13a27, Or13a27d, OR13A28 (PMID 25181051)
- Or13c3, OR13C4, Or13c7, Or13c7b, Or13c7c, Or13c7e, OR13C8, Or13c9, Or13d1, Or13e8, OR13F1, Or13g1, Or13j1, Or13m2, Or13n4, Or13p10, Or13p3, Or13p4, Or13p9, OR14A16, Or14a258, Or14a260, OR14C36, Or14c40, Or14c43, OR14C44, OR14I1, Or14j1, OR14J2, Or14p1, Or1a1, Or1ad1, Or1ad5, Or1ad8, Or1af1, Or1ak2, Or1b1, Or1d2, Or1e1, Or1e16, OR1E17, OR1E19, OR1E1F, OR1E2, Or1e20b, Or1e21, Or1e22, Or1e23, Or1e25, Or1e26b, OR1E30, Or1e32, Or1e33, Or1e34, Or1e35, Or1f19, OR1I1, Or1j1, Or1j12, Or1j13b, Or1j14, Or1j15, Or1j16, OR1J17, OR1J18, OR1J2, Or1j20, Or1j22, Or1j4, OR1J8, Or1l4, OR1L6, Or1l8, Or1m1, Or1n1, Or1n2, Or1o1, Or1o11, OR1O4, Or1p1, Or1q1, Or1r1, OR1S1, Or2a14, OR2A2, Or2a25, Or2a5, Or2a51, Or2a52, Or2aa1, Or2ab1, Or2ad1, OR2AE1, Or2ag1, Or2ag13, Or2ag17, Or2ag18, Or2ag19, Or2ag2, Or2ah1, OR2AK2, Or2at1, OR2AT4, Or2av10, Or2b2, Or2c1, Or2d2, Or2d3, Or2d36, Or2d3c, Or2d4, Or2f1, Or2f1b, Or2f2, Or2g1, Or2h1, Or2h15, Or2h1b, Or2h2c, Or2i1, Or2j3, OR2J6, Or2l13, OR2L3, OR2L8, OR2M3, Or2p2, Or2r11, OR2R2, Or2r3, OR2S2, Or2t1, Or2t26, OR2T4, Or2t47d, OR2T8, Or2v1, Or2v2, Or2w1, Or2w2, OR2W3, Or2w6, Or2y13, Or2y14, Or2y15, Or2y16, Or2y1d, Or2y1e, OR2Z1, Or2z2 (PMID 25181051)
- Or3a1, OR3A4P, Or4a15, Or4a15b, OR4A16, Or4a2, OR4A39, Or4a47, OR4A5, Or4a69, Or4a71, Or4a72, Or4a73, OR4A74, Or4a77d, Or4a81, Or4b1, Or4c1, OR4C100, Or4c102, Or4c103, Or4c103b, Or4c104, Or4c107, Or4c108, Or4c109, Or4c10b, Or4c110, Or4c111, Or4c112, OR4C113, Or4c114, Or4c115, Or4c116, Or4c117, OR4C118, Or4c12, Or4c120, Or4c121, Or4c122, Or4c123, Or4c124, Or4c125, Or4c127, OR4C13, OR4C16, Or4c3, Or4c31, Or4c35, OR4C3D, OR4C45, Or4c52, Or4c58, OR4C6, OR4D1, Or4d10, Or4d11, Or4d2, Or4d2b, Or4d5, OR4D9, Or4e1, Or4e2, Or4e5, OR4F13P, Or4f14d, Or4f15, OR4F17, Or4f52, Or4f53, Or4f57, Or4f59, Or4f6, Or4f60, Or4f6b, Or4f7, Or4g17, Or4k1, Or4k15, Or4k15c, Or4k2, Or4k36, Or4k37, OR4K42, Or4k45, OR4K47, Or4k48, Or4k49, Or4k5, Or4k50, Or4k51, Or4k52, Or4k6, Or4k77, Or4l1, Or4m1, Or4n4, Or4n5, Or4p18, Or4p19, Or4p22, Or4p4, Or4p7, Or4p8, Or4s2, OR4X1, OR4X2, Or4z4, Or51a10, Or51a25, Or51a39, Or51a7, Or51aa2, Or51ab3, Or51ac3, Or51af1, Or51ag1, Or51ah3, OR51B2, Or51b4, Or51b6, Or51e1, Olr59, Or51f2, OR51F23, Or51f4, Or51f5, Or51g1, Or51g2, Or51i1, Or51i2, Or51k1, Or51k2, Or51k7, Or51l1, Or51l14, Or51p1, Or51q1, Or51q1d, Or51r1, Or51s1, Or51t1, Or51v14, Or51v8, OR52A1, OR52A33, Or52a5, Or52a5b, Or52ab4, Or52b1 (PMID 25181051)
- Or52b2, Or52b4, OR52B6, Or52d1, Or52d13, Or52d3, Or52e15, Or52e18, Or52e3, Or52e4, Or52e51, OR52E6, Or52e7, Or52h1, Or52h2, Or52h9, Or52j3, Or52k2, Or52l1, Or52m1, Or52n1, Or52n1b, Or52n2, Or52n20, Or52n2b, OR52N2C, Or52n3, Or52n4, OR52N4B, Or52p1, Or52p2, Or52r1, OR52R1B, Or52s1, Or52s19, Or52s1b, Or52s20, Or52s6, Or52u1, Or52x1, Or52z1, Or52z12, Or52z14, Or55b10, Or55b4, OR56A3, Or56b2, OR56B2J, OR56B4, Or5a1, OR5A2, Or5a3, Or5ac15, Or5ac19, OR5AC2, Or5ac23, Or5ac23b, Or5ac24, Or5ac25, OR5AK2, Or5ak22, Or5ak24, Or5ak25, Or5al1, Or5al7, Or5an1, Or5an6, Or5an9, Or5aq1b, Or5aq6, Or5ar1, Or5as1, Or5b104, Or5b106, OR5B108, Or5b113, Or5b12, Or5b124, Or5b17, OR5B2, Or5b21, Or5b24, Or5b3, Or5b95, Or5bb12, Or5bh3, Or5c1, OR5D13, Or5d20, Or5d3, OR5D36, Or5d37, OR5D38, OR5D39, Or5d47, OR5F1, Or5g24, Or5g28, Or5g29, Or5g9, OR5H1, OR5H15, OR5H2, OR5H6, Or5i1, Or5j1, Or5k15, Or5k17, OR5K2, Or5k3, OR5L1, OR5M1, Or5m10, Or5m11, Or5m13b, Or5m3, Or5m5, Or5m8, Or5m9, Or5o1, Or5p1, OR5P2, Or5p4, Or5p5, Or5p52, Or5p53, Or5p58, Or5p59, OR5P67, Or5p68, Or5p69, Or5p6b, Or5p72, Or5p76, Or5p78, Or5p79, Or5p81, OR5T1, Or5t16, OR5T3, Or5t5b, Or5t7, OR5V1, Or5w1, Or5w11, Or5w12, Or5w13, Or5w13b, Or5w14, Or5w15 (PMID 25181051)
- Or5w16, Or5w17, OR5W2, Or5w20, Or5w8, Or5w8b, Or6aa1, Or6ae1, Or6b1, Or6b2, Or6b2b, Or6b3, Or6b6, Or6b9, Or6c1, Or6c2, Or6c201, Or6c202, Or6c202f, Or6c208, Or6c211, Or6c214, Or6c215, Or6c216, Or6c219, Or6c2b, Or6c3, Or6c33, Or6c38, Or6c3b, OR6C5, OR6C6, OR6C65, Or6c68, OR6C69C, Or6c6b, Or6c7, Or6c74, OR6C76, Or6c76b, Or6c8, Or6c88, Or6d15, Or6e1, Or6f2, Or6k2, Or6k4, Or6k6, Or6n1, Or6n2, Or6p1, OR6Q1, Or6s1, Or6x1, Or6z1, Or6z3, OR6Z6, Or6z7, OR7A10, Olr1571, OR7A40, OR7A42, OR7A5, OR7C1, Or7c19, OR7C2, Or7d10, Or7d11c, OR7D12-PS1, OR7D4, Or7d9, Or7e166, OR7E170, Or7e177, Or7e178, OR7E5P, OR7G1, Or7g16, Or7g17, Or7g18, OR7G2, Or7g25, Or7g25c, Or7g26, Or7g29, OR7G3, Or7g31, Or7g32, Or7g35, Or7r1, Or8a1, Or8b1, Or8b101, Or8b12, OR8B12B, Or8b1b, Or8b1c, Or8b1d, OR8B36, Or8b39, OR8B40, OR8B41, Or8b42, Or8b43, Or8b44, Or8b46c, Or8b49, Or8b50, Or8b51, Or8b51b, Or8b52, Or8b53b, OR8B54, Or8b55, Or8b56, Or8b56g, Or8b57, Or8b59, Or8b8, Or8b9, Or8c13, OR8C15, Or8c16, Or8c17, OR8C8, Or8c9, OR8D2, OR8D23, Or8d4, OR8G1, Or8g17d, Or8g17-ps1, Or8g20b, Or8g21, Or8g23, Or8g24, Or8g26, Or8g26c, Or8g28, OR8G2P, Or8g30, Or8g34b, Or8g36, Or8g36c, Or8g4, OR8G5, Or8g50, Or8g50b, Or8g52, OR8H1 (PMID 25181051)
- OR8H3, Or8h9, Or8i2, Or8j3, Or8k1, Or8k22, Or8k23, Or8k24, Or8k27, Or8k3, Or8k32, Or8k39, OR8K5, Or8s16, Or8s2, Or8s8, OR8U1, Or8u10, Or8u3, Or8u8, Or8w1, Or9a4, Or9g10, Or9g19, Or9g20, Or9g4, Or9g4b, OR9G9, Or9i13, Or9i14, Or9i16, Or9i2, Or9k2, Or9k7, Or9q1, Or9q2, Or9r3c, Or9s14, Or9s14b, Or9s15, Or9s18, Or9s23, Or9s23b, Or9s27, Orai1, Orai2, Orc1, Orc5, Orc6, Osbp2, Osbpl10, Osbpl11, Osbpl1a, Osbpl5, Osbpl8, Oscar, Oscp1, Osm, Osr1, Ostn, Otc, Otoa, Otof, Otog, Otol1, Otop1, Otop2, Otop3, Otor, Otos, Otp, Otub1l1, Otud1, Otud6b, Otud7a, Otulin, Otulinl, Otx1, Ovol1, Ovol2, Ovol3, OXCT2, Oxgr1, Oxnad1, Oxt, Oxtr, P2rx1, P2rx2, P2rx5, P2rx6, P2rx7, P2ry1, P2ry10, P2ry12, P2ry14, P4ha3, P4htm, Pabir1, Pabir3, Pabpc1l, Pabpc2, Pabpc4l, Pabpc5, Pabpc6, Pacrgl, Padi1, Padi3, Padi4, Padi6, Pafah2, Pah, Pak3, Pak5, Pak6, Palld, Palm, Palmd, Pals2, Pamr1, Pan2, Panx1, Panx2, Papolb, Papss2, Paqr4, Paqr6, Paqr7, Paqr9, Pard3b, Pard6g, Parp11, Parpbp, Parva, Parvb, Parvg, Pask, Pate4b, Pate7, Pax1, Pax2, Pax4, Pax5, Pax7, Pax8, Pax9, Pbk, Pbsn, Pbxip1, Pcare, Pcdh1 (PMID 25181051)
- Pcdh10, Pcdh12, Pcdh15, Pcdh19, Pcdh20, Pcdh7, Pcdh9, Pcdha1, Pcdha13, Pcdha2, Pcdha3, Pcdhac2, Pcdhb1, Pcdhb10, Pcdhb11, Pcdhb12, Pcdhb14, Pcdhb15, Pcdhb16, Pcdhb2, Pcdhb4, Pcdhb6, Pcdhb7, Pcdhb8, Pcdhga1, Pcdhga10, Pcdhga11, Pcdhga2, Pcdhga5, Pcdhgb8, Pced1b, PCED1CP, Pck1, Pck2, Pclaf, Pclo, Pcnx1, Pcnx2, Pcolce2, Pcp2, Pcp4, Pcsk1, Pcsk2, Pcsk5, Pcsk9, Pcyt1a, Pcyt1b, Pcyt2, Pdc, Pdcd1, Pdcd1lg2, Pde10a, Pde1a, Pde1b, Pde1c, Pde3a, Pde3b, Pde4a, Pde4c, Pde4d, Pde4dip, Pde5a, Pde6a, Pde6b, Pde6c, Pde6g, Pde6h, Pde7b, Pde8a, Pde9a, Pdf, Pdgfb, Pdgfc, Pdgfd, Pdgfrb, Pdgfrl, Pdia2, Pdik1l, Pdilt, Pdk4, Pdlim3, Pdpr, Pdss2, Pdzd11, Pdzd7, Pdzd9, Pdzk1, Pdzk1ip1, Pdzph1, Pdzrn3, Pdzrn4, Pear1, Pebp4, Peg10, Peg12, Peli2, Pemt, Penk, Per3, Perm1, Pex10, Pex11a, Pex11b, Pex26, Pex5l, Pex6, Pfkfb3, Pfkfb4, Pfn4, Pfpl, Pepf, Pgam2, Pgbd2, Pgbd5, Pgghg, Pgk2, Pgls, Pgr15l, Phactr2, Phactr3, Phc3, Pheta1, Phf19, Phf21b, Phf7, Phgr1, Phka1, Phka2, Phkg1, Phkg2, Phldb2, Phlpp2, Phospho1, Phospho2, Phox2a, Phox2b, Phyhipl, Phykpl, Pi4k2a, Pibf1, Pid1, Pigb, Pigm, Pign, Pigo, Pigr, Pigz, Pih1d1, Pih1d2, Pik3ap1 (PMID 25181051)
- Pik3c2a, Pik3c2b, Pik3c2g, Pik3cd, Pik3r3, Pik3r4, Pik3r5, Pik3r6, Pilra, Pilrb-ps6, Pimreg, Pip, Pip4k2a, Pip4k2b, Pip5k1b, Pip5kl1, Pirt, Pitpna, Pitpnb, Pitpnc1, Pitpnm3, Pitx3, Piwil1, Piwil4, Pjvk, Pkd1l1, Pkd2, Pkd2l2, Pkdrej, Pkhd1, Pkhd1l1, Pkia, Pklr, Pkn2, Pkn3, Pknox2, Pkp3, Pkp4, Pla2g10, Pla2g12b, Pla2g2c, Pla2g2e, Pla2g2f, Pla2g4c, Pla2g4d, Pla2g4e, Pla2g4f, Pla2r1, Plac8, Plac9, Plagl2, Plau, Plb1, Plcb1, Plcb2, Plcb4, Plcd4, Plce1, Plcg2, Plcl1, Plcl2, Plcxd2, Plcxd3, Plcz1, Pld1, Pld4, Pld5, Pld6, Plek, Plekha5, Plekha6, Plekhd1, Plekhg1, Plekhg3, Plekhg4, Plekhg5, Plekhh2, Plekhj1, Plekhm1, Plekhm3, Plekhn1, Plekho2, Plekhs1, Plpp4, Plppr2, Plppr3, Plppr4, Plppr5, Pls1, Pls3, Plscr5, Pltp, Plvap, Plxdc1, Plxdc2, Plxna2, Plxna3, Pmch, Pmf1, Pmfbp1, Pmp2, Pnck, Pnldc1, Pnliprp1, Pnma1, Pnma2, Pnma3, Pnma5, Pnma8a, Pnmt, Pnoc, Pnpla1, Pnpla3, Pnpla5, Podnl1, Podxl2, Pof1b, Pofut1, Pogk, Poglut3, Pola2, Pole, Pole2, Polg, Poln, Polq, Polr1a, Polr3b, Polr3c, Polr3h, Pom121l2, Pomc, Pomt2, Pon1, Pon3, Pop1, Popdc1, Popdc3, Poteh, Pou1f1, Pou2af1, Pou2af2, Pou2f2, Pou2f3, Pou3f1, Pou3f2, Pou3f3, Pou3f4, Pou4f1, Pou4f2 (PMID 25181051)
- Pou4f3, Pou5f1, Pou5f2, Pou6f1, Pou6f2, Pp2d1, Ppbp, Ppcdc, Ppef1, Ppfia2, Ppfia4, Ppfibp2, Pphln1-ps3, Ppig, Ppil3, Ppil6, Ppip5k2, Ppm1e, Ppm1h, Ppm1j, Ppm1k, Ppp1r12a, Ppp1r12b, Ppp1r16a, Ppp1r16b, Ppp1r17, Ppp1r1a, Ppp1r1c, Ppp1r27, PPP1R2-PS9, Ppp1r36, Ppp1r37, Ppp1r3a, Ppp1r3e, Ppp1r42, Ppp2r1b, Ppp2r2b, Ppp2r2c, Ppp2r3c, Ppp2r5b, Ppp3ca, Ppp3r2, Ppp4r3b, Ppp4r3c, PPP4R3C-PS, Ppp4r4, Ppy, Npy4r, Prag1, Pramex1, Pramef12, Pramef17, Pramef20, Pramef25, Pramel34l, Pramel6, Prap1, Prb3, PRB4, Prc1, Prdm10, Prdm11, Prdm13, Prdm5, Prdm6, Prdm9, Prex2, Prf1, Prg2, Prg3, Prg4, Prickle1, Prickle2, Prickle4, Prima1, Prkaa1, Prkab2, Prkacb, Prkag2, Prkag3, Prkar2a, Prkar2b, Prkca, Prkce, Prkcel1, Prkcq, Prkcz, Prkg1, Prkg2, Prkn, Prknl1, Prkra, Rax, Prl, Prl2a1, Prl2b1, Prl3a1, Prl3c1, Prl5a1, Prl5a2, Prl7a3, Prl7b1, Prl7d1, Prl8a5, PRL8A6, PRL8A8, Prl8a9, Prlh, Prm1, Prm2, Prm3, Prmt6, Prnd, Prob1, Proc, Proca1, Procr, Prodh2, Prok1, Prok2, Prokr1, Prokr2, Prom1, Prom2, Prop1, Proser3, Prox1, Prox2, Prpf31, Prps1l1, Prr14l, Prr15l, Prr18, Prr19, Prr22, Prr27, Prr29, Prr32, Prr36, Prr5, Prrg3, Prrt1, Prrt4, Prss12, Prss16, Prss21, Prss22, Prss23, Prss27, Prss29-ps1, PRSS30P (PMID 25181051)
- Prss32, Prss33, Prss34, Prss36, Prss37, Prss39, Prss40, Prss42, Prss44, Prss45, Prss46, Prss54, Prss55, Prss57, Prss58, Prtg, Prune1, Prune2, Prx, Prxl2b, Prxl2c, Psd2, Psd3, Psg16, Psg29, Psgb1, Psip1, Psma6-ps1, Psma8, Psmb11, Psme3, Psors1c2, Pspc1, Pstpip1, Ptch1, Ptch2, Ptchd1, Ptchd3, Ptchd4, Pter, Ptgdr, Ptger1, Ptger2, Ptger3, Ptger4, Ptgir, Ptgis, Ptgs1, Pth, Pth2, Pth2r, Pthlh, Ptk6, Ptn, Ptpn13, Ptpn14, Ptpn18, Ptpn20, Ptpn22, Ptpn3, Ptpn7, Ptpn9, Ptprc, Ptprcap, Ptprd, Ptprg, Ptprn, Ptpro, Ptprq, Ptprr, Ptprt, Ptprz1, Ptrhd1, Pts, Pttg1, Ptx4, Pudp, Pvalb, Pwp1, Pwwp3a, Pwwp3b, Pycard, Pygo1, Pym1, Pyy, Pzp2, Qpct, Qprt, Qrfpr, Qrich2, Qsox2, Qtrt1, Qtrt2, R3hcc1l, R3hdml, Rab11fip1, Rab17, Rab25, Rab27b, Rab36, Rab38, Rab3a, Rab3c, Rab3il1, Rab44, Rab4b, Rab6b, Rab9b, Rabgap1, Rabggta, Rabl2, Rac3, Racgap1, Rad21l1, Rad23a, Rad51, Rad51ap1, Rad51b, Rad51c, Rad51d, Rad54b, Rad54l, Radil, Radx, Rag1, Rai2, Ralgapa1, Ralgds, Ralgps2, Ralyl, Ramp2, Ramp3, Ranbp17, Ranbp2, Ranbp3l, Rangrf, Rap1gds1, Rap2a, Rap2b, Rapgef4, Rapgef5, Rapgefl1, Raph1, Rapsn, Rarb, Rarres1, Rasa2, Rasal2, Rasal3, Rasef (PMID 25181051)
- Rasgef1a, Rasgef1b, Rasgrf2, Rasgrp1, Rasgrp2, Rasgrp3, Rasgrp4, Rassf5, Rassf6, Rassf8, Rassf9, Ratnp-3b, Raver2, Rbfox1, Rbfox2, Rbfox3, Rbl1, Rbm19, Rbm20, Rbm3, Rbm31y, Rbm44, Rbm45, Rbms2, Rbms3, Rbpms2, Rcan2, Rccd1, Rcn3, Rcor2, Rcor3, Rcsd1, Rcvrn, Rd3, Rdh10, Rdh12, Rdh13, Rdh16, Rdh7, Rdh8, Rdh9, Rec114, Rec8, Recql, Recql4, Redic1, Reep1, Reep3, Reg1a, Reg4, Rell1, Relt, Rem1, Rem2, Repin1, Reps2, Rergl, Rest, Retnla, Retnlb, Retreg2, Rflna, Rfpl4a, Rftn2, Rfx2, Rfx3, Rfx5, Rfx6, RGD1559600, RGD1562683, RGD1562699, RGD1562890, RGD1564748, RGD1565959, RGD2301395, Rgr, Rgs1, Rgs13, Rgs14, Rgs16, Rgs18, Rgs19, Rgs22, Rgs5, Rgs6, Rgs7, Rgs7bp, Rgs8, Rgs9bp, Rgsl1, Rhag, Rhbg, Rhcg, Rhno1, Rho, Rhobtb2, Rhoh, Rhoj, Rhov, Rhoxf11, Rhoxf12, Rhoxf4g, Rhoxf5, Rhoxf2b, Rhoxf3, Rhoxf7, Ribc2, Ric3, Ric8b, Rida, Rilp, Rimkla, Rimklb, Rims1, Rims4, Rin1, Rin3, Rinl, Ripk4, Ripor3, Ripply2, Ripply3, Rit2, Rita1, Rlbp1, Rlf, Rlig1, Rln1, Rln3, Rmi2, Rmnd1, Rmnd5a, Rmnd5b, Rnase10, Rnase11, Rnase12, Rnase3, Rnase4, Rnase6, Rnase9, Rnd2, Rnf112, Rnf126, Rnf133, Rnf141, Rnf144a, Rnf148, Rnf151, Rnf152, Rnf157 (PMID 25181051)
- Rnf17, Rnf170, Rnf180, Rnf182, Rnf186, Rnf187, Rnf19b, Rnf207, Rnf215, Rnf224, Rnf225, Rnf24, Rnf38, Rnf39, Rnf40, Rnf41, Rnf43, Rnf44, Rnft2, Robo1, Robo3, Robo4, Rock1, Rom1, Ropn1, Ror1, Rorb, Rp1, Rp2, Rpa1, Rpe65, Rpgrip1, Rpgrip1l, RPL17P39, Rpl23a-ps6, Rpl29l4, Rpl29-ps15, Rpl29-ps5, Rpl31-ps10, Rpl36l1, Rpl39l1, Rpp40, Rprd1b, Rprm, Rps11l1, Rps11-ps1, RPS24-PS3, RPS25P6, Rps6ka2, Rps6ka6, Rptn, Rpusd1, Rpusd2, Rrh, Rrm2, Rrp15, Rrp1b, Rs1, Rsbn1l, RSPH10B2, Rsph14, Rsph6a, Rsph9, Rspo1, Rspo2, Rspo3, Rspo4, Rsrc1, RT1-M2, RT1-M4, RT1-T24-2, Rtbdn, Rtkn2, Rtl1, Rtl3, Rtl4, Rtl6, Rtn2, Rtn4ip1, Rtn4rl1, Rtp1, Rttn, Rufy2, Rufy3, Rufy4, Rundc3a, Rundc3b, Runx2, Runx3, Rup2, Rwdd2a, Rxfp1, Rxfp3, Rxrg, Ryk, Ryr3, S100a14, S100a3, S100a5, S100a7a, S100a8, S100a9, S100g, S100z, S1pr3, S1pr4, S1pr5, Sacs, Sag, Sall1, Sall3, Sall4, Samd10, Samd11, Samd12, Samd5, Samd7, Samhd1, Samsn1, Samt3, Samt4, Sanbr, Sap130, Sarm1, Sars2, Sash1, Sash3, Sass6, Satb2, Satl1, Saxo1, Saxo2, Sbk2, Sbk3, Sbno1, Sbp, Sbspon, Sc5d, Scarf1, Scarf2, Scel, Scfd2, Scg2, Scg3, Scg5, SCGB1B2, Scgb1d2l1, Scgb2a1, Scgb2b2, Scgb2b24 (PMID 25181051)
- Scgb3a1, Scgb3a2, Schip1, Scimp, Sclt1, Scn10a, Scn11a, Scn1b, Scn2a, Scn2b, Scn3a, Scn4a, Scn5a, Scn7a, Scn8a, Scnn1a, Scp2d1, Scrg1, Scrn2, Scrn3, Scrt1, Scrt2, Sct, Sctr, Scube1, Scube3, Sdc3, Sdk1, Sdr16c5, SDR16C6P, Sdr39u1, Sdr42e1, Sdr9c7, Sds, Sebox, Sec1, Sec14l2, Sec14l3, Sec14l4, Sec14l5, Sec31b, SECTM1, Sectm1b, Sel1l2, Sel1l3, Sele, Selenom, Selenoo, Selenop, Selenot, Selenov, Sell, Selplg, Sema3a, Sema3e, Sema3f, Sema3g, Sema4d, Sema4f, Sema6b, Semg1, Senp1, Senp8, Septin1, Septin10, Septin12, Septin14, Septin3, Septin4, Septin5, Septin6, Serinc4, Serp2, Serpina1, Serpina10, Serpina11, Serpina12, Serpina1f, SERPINA3, Serpina6, Serpina7, Serpina9, Serpinb11, Serpinb12, Serpinb13, Serpinb3, SERPINB4, Serpinb5, Serpinb6b, Serpinb6e, Serpinb7, Serpinb9, Serpinb9b, Serpinb9d, Serpinc1, Serpind1, Serpine2, Serpine3, Serpinf1, Serpinf2, Serpini1, Serpini2, Sertad3, Sertm1, Sesn1, Setbp1, Setmar, Setsip, Setx, Sez6l, Sf3b4, Sfmbt2, Sfn, Sfr1, Sfrp1, Sfrp4, Sfrp5, Sft2d3, Sftpb, Sftpc, Sftpd, Sfxn2, Sfxn5, Sgcd, Sgcz, Sgk2, Sgk3, Sgms2, Sgo2, Sgpl1, Sgpp2, Sh2d1a, Sh2d1b, Sh2d1b2, Sh2d2a, Sh2d3c, Sh2d4b, Sh2d5, Sh2d7, Sh3bgrl, Sh3bgrl2, Sh3bp1, Sh3d19, Mnmip1, Sh3gl2, Sh3gl3, Sh3glb2, Sh3pxd2a, Sh3rf1, Sh3rf2 (PMID 25181051)
- Sh3rf3, Shank1, Shank2, Shank3, Shc2, Shc3, Shcbp1l, Shd, Shf, Shh, Shisa2, Shisa3, Shisa4, Shisa6, Shisa7, Shoc1, Shox2, Shroom4, Si, Sidt1, SIGLEC12, Siglec15, Siglech, Sik2, Sim1, Sim2, Sirpb2, Sirt7, Sit1, Six2, Six3, Six4, Ska1, Ska3, Skap1, Skic3, Skida1, Skint1, Skor1, Skor2, Skp2, Sla, Slamf1, Slamf6, Slamf9, Slc10a1, Slc10a2, Slc10a3, Slc10a4, Slc10a5, Slc10a6, Slc11a1, Slc12a1, Slc12a2, Slc12a3, Slc12a8, Slc13a1, Slc13a4, Slc13a5, Slc14a1, Slc14a2, Slc15a2, Slc15a5, Slc16a10, Slc16a12, Slc16a14, Slc16a4, Slc16a5, Slc16a7, Slc16a8, Slc16a9, Slc17a1, Slc17a3, Slc17a4, Slc17a6, Slc17a7, Slc17a8, Slc18a1, Slc18a2, Slc18a3, Slc18b1, Slc19a2, Slc19a3, Slc1a2, Slc1a4, Slc1a5, Slc1a7, Slc22a1, Slc22a12, Slc22a13, Slc22a14, Slc22a18, Slc22a2, Slc22a20, Slc22a22, Slc22a19, Slc22a25, Slc22a3, Slc22a5, Slc22a6, Slc22a7, Slc22a8, SLC22A9, Slc23a1, Slc23a3, Slc24a1, Slc24a2, Slc24a4, Slc25a2, Slc25a21, Slc25a26, Slc25a29, Slc25a31, Slc25a34, Slc25a35, Slc25a40, Slc25a41, Slc25a45, Slc25a48, Slc25a53, Slc25a54, Slc26a1, Slc26a10, Slc26a2, Slc26a3, Slc26a4, Slc26a5, Slc26a7, Slc27a4, Slc27a5, Slc28a2, Slc28a3, Slc29a2, Slc2a10, Slc2a13, Slc2a3, Slc2a6, Slc2a7, Slc30a10, Slc30a2, Slc31a1, Slc32a1, Slc34a1, Slc34a3, Slc35d3, Slc35e2b, Slc35f1, Slc35f4, Slc35g2, SLC35G6 (PMID 25181051)
- Slc36a1, Slc36a3, Slc36a4, Slc38a1, Slc38a11, Slc38a3, Slc38a5, Slc38a6, Slc38a7, Slc38a8, Slc38a9, Slc39a10, Slc39a11, Slc39a2, Slc39a5, Slc39a9, Slc3a1, Slc41a2, Slc41a3, Slc43a1, Slc43a3, Slc44a1, Slc44a2, Slc44a5, Slc45a2, Slc45a3, Slc45a4, Slc46a1, Slc46a2, Slc47a1, Slc47a2, Slc49a3, Slc4a1, Slc4a5, Slc4a8, Slc4a9, Slc51a, Slc5a1, Slc5a10, Slc5a11, Slc5a12, Slc5a1l1, Slc5a2, Slc5a4, Slc5a4b, Slc5a7, Slc5a9, Slc66a1, Slc6a1, Slc6a11, Slc6a12, Slc6a13, Slc6a14, Slc6a15, Slc6a16, Slc6a17, Slc6a2, Slc6a20a, Slc6a20b, Slc6a5, Slc6a7, Slc6a9, Slc7a13, Slc7a15, Slc7a3, Slc7a4, Slc7a5, Slc7a7, Slc7a8, Slc7a9, Slc8a3, Slc9a2, Slc9a3, Slc9a4, Slc9a7, Slc9a8, Slc9b1, Slc9b2, Slc9c2, SLCO1A2, Slco1a6, Slco1b2, Slco1c1, Slco2b1, Slco4c1, Slco5a1, Slco6c1, Slfn1, SLFN12, Slfn14, Slfnl1, Slit1, Slit3, Slitrk1, Slitrk2, Slitrk3, Slitrk4, Slitrk5, Slitrk6, Slmap, Sln, Slpi-ps2, Slurp1, Slx1b, Slx4, Slx4ip, Smad4, Smad9, Smagp, Smarca1, Smarcad1, Smarcal1, Smarcd1, Smc2, Smc4, Smco1, Smco3, Smcp, Smim13, Smim17, Smim23, Smim26, Smim38, Smim45, Smim5, Smlr1, Smo, Smok, Smokl2, Smpd3, Smpd5, Smr3a, Smtnl2, Smyd1, Smyd2, Snai2, Snai3, Snapc2, Snapc5, Snca, Sncaip, Sncb, Sncg, Sned1, Snph, Snrnp48, Snrpf, Sntg2, Sntn, Snx15 (PMID 25181051)
- Snx19, Snx31, Snx33, Soat2, Socs2, Socs4, Sohlh1, Sorcs1, Sorcs3, Sord, Xdh, Sorl1, Sost, Sostdc1, Sowaha, Sowahb, Sowahd, Sox11, Sox12, Sox14, Sox15, Sox17, Sox18, Sox2, Sox30, Sox5, Sox6, Sox7, Sox8, Sp4, Sp5, Sp6, Sp7, Sp9, Spaca1, Spaca3, Spaca4, Spaca7, Spaca9, Spag1, Spag11a, Spag11b, Spag16, Spag4, Spag8, Spam1, Sparcl1, Spata1, Spata13, Spata16, Spata18, Spata19, Spata2, Spata20, Spata25, Spata3, Spata31d1b, Spata31f3, Spata32, Spata4, Spata45, Spata46, Spata6, Spata6l, Spata9, Spatc1l, Spats1, Spdef, Spdl1, Specc1, Spef1, Spef2, Spem1, Spem2, Spesp1, Sphk1, Spi1, Spic, SPIN2, Spindoc, Spink1, Spink9, Spink13, Spink14, Spink4, Spink5, Spink8, Spint1, Spint3, SPINT5, Spire2, Spmap2, Spmap2l, Spmip11, Spmip2, Spmip3, Spmip4, Spmip6, Spmip8, Spmip9, Spn, Spns2, Spns3, Spo11, Spock1, Spock3, Spon1, Spp2, Sppl2c, Spred1, Spred2, Sprr1a, Sprr3, Sprtn, Spry2, Spry3, Spryd4, Spsb2, Sptb, Sptbn4, Sptbn5, Sptlc3, Spx, Spz1, Srarp, Srcap, Srek1, Srgap1, Srms, Srrm3, Srrm4, Srsf1, Srsf12, Sry, Ss18l1, Ssbp2, Ssc4d, Ssc5d, Ssmem1, Ssna1, Sst, Sstr1, Sstr2, Sstr5, Ssuh2, Ssx2ip, St18, St6galnac2, St6galnac3, St6galnac5, St8sia1 (PMID 25181051)
- St8sia2, St8sia3, St8sia4, St8sia5, St8sia6, Stac, Stac3, Stag3, Stam2, Stap1, Stard10, Stard13, Stard8, Stat4, Stath, Stau1, Stbd1, Steap1, Steap3, Steep1, Stfa2, Stfa3, Stfa3l1, Stil, Stim2, Stk10, Stk11, Stk32a, Stk32b, Stk32c, Stk33, Stk36, Stk38, Stmn2, Stmn3, Stmn4, Stmnd1, Stom, Stoml3, Stox1, Stox2, Stpg1, Stpg2, Stpg3, Stra6l, Stra8, Strn, Stx17, Stx19, Stx2, Stxbp2, Stxbp4, Stxbp5l, Styk1, Sucnr1, Suco, Suds3, Sugct, Sult1a1, Sult1b1, SULT1C1, Sult1d1, Sult1e1, Sult2a1, Sult2b1, Sult4a1, Sult5a1, Sult6b1, Sumf2, Sun1, Sun3, Sun5, Supt16h, Susd2, Susd3, Susd4, Susd5, Suv39h2, Sv2a, Sv2b, Sv2c, Sval1, Sval2, Svep1, Svs4, Svs6, Swi5l1, Swsap1, Sybu, Syce1, Sycn, Sycp1, Sycp2, Sycp2l, Syk, Syn1, Syn2, Syn3, Sync, Syndig1, Syngap1, Syngr4, Synpo, Synpo2l, Synpr, Synrg, Sypl2, Syt12, Syt13, Syt14, Syt15, Syt16, Syt2, Syt3, Syt4, Syt6, Syt8, Syt9, Sytl1, Sytl3, Sytl4, Szt2, T2, Taar1, Taar2, Taar3, Taar6, Taar7a, TAAR8, Taar9, Tac1, Tac4, Tacc3, Tacr1, Tacr2, Tacr3, Tacstd2, Tada2a, Tada2b, Taf1, Taf11l1, Taf1a, Taf4, Taf4b, Taf5, Taf6l, Taf7, Taf7l, Taf8l1, Tafa1 (PMID 25181051)
- Tafa2, Tafa3, Tafa4, Tafa5, Tagln3, Tal2, Tamalin, Tango6, Taok1, Taok2, Taok3, Tapbpl, Tars3, Tas1r1, Tas1r2, Tas1r3, Tas2r107, Tas2r102, Tas2r103, Tas2r104, Tas2r105, Tas2r106, Tas2r110, Tas2r113, Tas2r114, Tas2r116, Tas2r124, Tas2r125, Tas2r129, Tas2r13, Tas2r134, Tas2r136, Tas2r123, Tas2r143, Tas2r118, TAS2R20, Tas2r137, Tas2r138, Tas2r139, Tas2r108, Tas2r144, TAS2R60, TAS2R7, Tasl, Tasor, Tat, Tbc1d19, Tbc1d2, Tbc1d21, Tbc1d22a, Tbc1d22b, Tbc1d24, Tbc1d25, Tbc1d8, Tbc1d8b, Tbca, Tbck, Tbl1xr1, Tbpl2, Tbr1, Tbx1, Tbx15, Tbx20, Tbx22, Tbx3, Tbx4, Tbx5, Tbx6, Tbxa2r, Tbxas1, Tbxt, Tcaim, Tcam1, Tcap, Tcea3, Tceal3, Tceal5, Tceal7, Tceanc, Tceanc2, Tcf20, Tcf21, Tcf23, Tcf24, Tcf7l1, Tcf7l2, Tchh, Tchhl1, Tcl1a, Tcp11, Drc5, Tctn1, Tdo2, TDPOZ1, Tdpoz1-ps1, Tdrd1, Tdrd3, Tdrd5, Tdrd6, Tdrkh, Tead1, Tead2, Tecpr2, Tecrl, Tecta, Tedc1, TEDDM2, Tekt1, Tekt2, Tekt3, Tekt4, Tekt5, Tektl1, Telo2, Tenm1, Tenm2, Tenm3, Tenm4, Tent5b, Tent5c, Terb1, Terb2, Tert, Tescl, Tesk2, Tesl, Tesl1, Tesmin, Tex10, Tex101, Tex11, Tex13b, Tex13c, Tex14, Tex15, Tex19.1, TEX21P, Tex26, Tex28, Tex29, Tex38, Tex44, Tex47, Tex55, Tfap2a, Tfap2c, Tfap2d, Tfap2e, Tfeb, Tfec (PMID 25181051)
- Tff1, Tff2, Tff3, Tfip11, Tg, Tgfb1, Tgfbi, Tgm4, Tgm5, Tgm6, Tgm7, Th, Thap1, Thap6, Thbs1, Thbs2, Them6, Thg1l, Thnsl1, Thoc1, Thoc2, Alyref, Thop1, Thpol1, Thrb, Thrsp, Thsd1, Thsd4, Thsd7a, Thsd7b, Ticrr, Tifab, Tigd3, Tigd4, Tigd5, Timd2, Timd4, Timm8a2, Timp4, Tinag, Tk1, Tkfc, Tktl1, Tlcd2, Tlcd4, Tlcd5, Tle1, Tle2, Tle4, Tle5, Tle6, Tlk1, Tll2, Tln2, Tlr10, Tlr11, Tlr12, Tlr4, Tlr7, Tlr9, Tlx1, Tlx2, Tm2d1, Tm4sf4, Tm4sf5, Tm6sf1, Tm7sf2, Tma16, Tmbim7, Tmc1, Tmc2, Tmc3, Tmc5, Tmc7, Tmc8, Tmcc1, Tmco5a, Tmed11, Tmed6, Tmeff1, Tmeff2, Tmem100, Slc38a12, Tmem106c, Tmem119, Tmem120b, Tmem121, Tmem121b, NEWGENE_1311937, Tmem126a, Tmem129, Tmem130, Tmem132b, Tmem132c, Tmem132d, Tmem132e, Tmem144, Tmem145, Tmem150a, Tmem151a, Tmem156, Tmem158, Tmem169, Tmem170a, Tmem170b, Tmem171, Tmem174, Tmem178b, Tmem179, Tmem182, Tmem186l1, Tmem196, Tmem198b, Tmem200a, Tmem200b, Tmem200c, Tmem202, Tmem204, Tmem215, Tmem217, Tmem221, Tmem225, Tmem229b, Tmem237, Tmem247, Tmem25, Tmem253, Tmem255a, Tmem26, Tmem266, Tmem267, Tmem270, Tmem273, Tmem278, Cdc50b, Tmem35a, Tmem38a, Tmem40, Tmem44, Tmem45a2, Tmem45b, Tmem51, Tmem52b, Tmem54, Tmem63a, Tmem63c, Tmem65, Tmem67, Tmem71, Tmem72 (PMID 25181051)
- Tmem74, Tmem74b, Tmem79, Tmem80, Tmem87a, Tmem88, Tmem89, Tmem8b, Tmem92, Tmf1, Tmod2, Tmprss11a, Tmprss11b, Tmprss11d, Tmprss11e, Tmprss11f, Tmprss11g, Tmprss12, Tmprss13, Tmprss15, Tmprss2, Tmprss3, Tmprss4, Tmprss5, Tmprss6, Tmprss7, Tmprss9, Tmt1b, Tmtc1, Tmtc2, Tmtc4, Tnfaip6, Tnfaip8l2, Tnfaip8l3, TNFRSF10A, Tnfrsf11a, Tnfrsf13b, Tnfrsf13c, Tnfrsf14, Tnfrsf18, Tnfrsf8, Tnfsf10, Tnfsf11, Tnfsf13, Tnfsf13b, Tnfsf14, Tnfsf8, Tnk1, Tnmd, Tnn, Tnnc1, Tnnc2, Tnni1, Tnni2, Tnni3k, Tnr, Toe1, Togaram1, Togaram2, Tom1l2, Tomm20l, Tomm40, Tonsl, Top1, Top2a, Top2b, Topaz1, Toporsl, Tor1aip2, Tor2a, Tox2, Tox3, Tox4, Tp53bp2, Tp53tg5, Tp73, Tpbpa, Tpcn1, Tph1, Tph2, Tpk1, Tpmt, Tpo, Tppp, Tppp2, TPRX1, Tpsab1, Tpsg1, Tpst1, Tpst2, Ift54, Traf3ip3, Traip, Tram2, Trank1, Trappc12, Trarg1, Trat1, TRAV8D-1, Trdn, Treh, Trem1, Trem2, Trem3, Treml1, Trerf1, Trh, Trhde, Mlnr, Trib1, Tril, Trim13, Trim17, Trim29, Trim33, Trim36, Trim37, Trim40, Trim42, Trim50, Trim52, Trim55, Trim58, Trim59, Trim66, Trim67, Trim69, Trim7, Trim9, Triml1, Triml2, Trip13, Trit1, Trmt1, Tyw2, Trmt9b, Trnp1, Troap, Trpa1, Trpc3, Trpc4, Trpc5, Trpc6, Trpc7, Tpd52l3, Trpm1, Trpm4, Trpm5, Trpm6, Trpm8 (PMID 25181051)
- Trps1, Trpv1, Trpv2, Trpv4, Trpv5, Trpv6, Trub1, Tsc1, Tsen2, Tsfm, Tsga10, Tsga10ip, Tshb, Tshr, Tshz1, Tshz3, Tsks, Tsnaxip1, Tspan1, Tspan11, Tspan13, Tspan32, Tspan33, Tspan8, Tspan9, Tspear, Tspoap1, Tspy26, Tspyl4, Tspyl5, Tssk1b, Tssk2, Tssk3, Tssk4, Tssk6, Tstd3, Ttbk1, Ttbk2, Ttc19, Ttc21a, Ttc21b, Ttc22, Ttc23, Ttc23l, Ttc28, Ttc29, Ttc32, Ttc34, Ttc36, Ttc38, Ttc39d, TTC41P, Ttc6, Ttc7a, Ttc8, Ttf2, Ttk, Ttll1, Ttll10, Ttll11, Ttll12, Ttll2, Ttll3, Ttll4, Ttll6, Ttll7, Ttll8, Ttll9, Ttpa, Ttpal, Ttr, Ttyh1, Ttyh3, Tub, Tuba1a, Tuba1c, Tubal3, Tubb1, Tubb2a, Tubb2b, Tubb6, Tubd1, Tube1, Tubgcp6, Tulp1, Tulp2, Tulp3, Tvp23a, Twist2, Twsg1, Txlna, Txlnb, Txndc16, Txndc2, Txndc8, Txnrd3, Tyro3, Tyrobp, Uba52l1, Uba6, Ubac2, Ubap1l, Ube2c, Ube2u, Ube3c, Ubl4b, Ubl7, Ubqln3, Ubqlnl, Ubtd2, Ubxn10, Ubxn11, Ubxn2b, Ubxn6, Ubxn7, Ubxn8, Ucn, Ucn2, Ucp1, Ucp2, Ucp3, Ugt2a1, Ugt2a3, Ugt2b, Ugt2b34, Ugt2b15, UGT2B17, Ugt2b35, Ugt2b7, Ugt3a1, Ugt8, Uhrf1, Ulk2, Ulk4, Umod, Umodl, Umodl1, Umps, Unc119, Unc13a, Unc13c, Unc5a, Unc5c, Unc79, Unc93a, Uncx, Upk1b, Upk3a, Upk3b, Upk3bl1 (PMID 25181051)
- Uqcc1-ps1, Urad, Urah, Uroc1, Uros, Usf3, Ush1c, Ush2a, Ushbp1, Usp12, Usp12l1, Usp15, Usp20, Usp21, Usp24, Usp27x, Usp29, Usp31, Usp35, Usp39, Usp4, Usp43, Usp44, Usp49, Usp50, Usp51, Ust, Utp11, Uts2, Uts2b, Vash1, Vash2, Vav2, Vax1, Vax2, Vbp1, Vdr, Vegfd, Veph1, Vgll1, Vgll2, Vhll, Vil1, Vip, Vipr2, Virma, Vit, Vmac, VMN1R13, VMN1R179, VMN1R185, VMN1R19, VMN1R21, VMN1R225, VMN1R226, VMN1R228, VMN1R229, VMN1R231, VMN1R232, Vmn1r235, VMN1R26, VMN1R32, Vom1r65, Vom1r95, VMN1R67, VMN1R71, VMN1R73, VMN1R75, VMN1R77, VMN1R78, VMN1R81, VMN1R83, VMN1R84, VMN1R89, VMN2R108, VMN2R120, VMN2R65, VMN2R88, Vmo1, VN1R1, VN1R2, VN1R4, VN1R5, Vom1r22, Vom1r24, Vom1r36, Vom1r45, Vom1r46, Vom1r68, Vom1r74, Vom1r-ps20, Vom2r19, Vom2r43, Vom2r48, Vom2r52, Vom2r53, Vom2r69, Vom2r9, Vps13a, Vps13b, Vps13c, Vps33a, Vps41, Vps45, Vps4a, Vrk2, Vrtn, Vsig10l, Vsig2, Vsig4, Vsig8, Vsir, Vsnl1, Vstm2b, Vstm2l, Vstm5, Vsx1, Vsx2, Vtcn1, Vti1a, Vtn, Vwa2, Vwa3a, Vwa5b2, Vwc2, Vwce, Vxn, Wars2, Was, Wasf1, Wasf2, Washc4, Wbp11-ps3, Wbp2, Wbp2nl, Wdfy4, Wdhd1, Wdpcp, Wdr13, Wdr17, Wdr18, Wdr19, Wdr20, Wdr35, Wdr38, Wdr41, Wdr47, Wdr49, Wdr54, Wdr59 (PMID 25181051)
- Wdr5b, Wdr64, Wdr7, Wdr76, Wdr81, Wdr93, Wdr95, Wdr97, Wee2, Wfdc12, Wfdc15a, Wfdc15b, Wfdc16, Wfdc3, Wfdc5, Wfdc6b, Wfdc9, Wfikkn2, Whrn, Wif1, Wipf2, Wipf3, Wnk2, Wnk4, Wnt10a, Wnt16, Wnt2b, Wnt3, Wnt3a, Wnt5a, Wnt5b, Wnt7a, Wnt7b, Wnt8b, Wnt9b, Wrap53, Wscd1, Xcl1, Xcr1, Xirp1, Xirp2, Xk, Xkr4, Xkr5, Xkr6, Xkr7, Xkrx, Xlr4a, Xpnpep3, Xpo7, Yap1, Yars2, Ybey, Ybx2, Ydjc, Yipf7, Yju2b, Ykt6, Ylpm1, Zar1, Zar1l, Chchd2l2, Zbtb1, Zbtb10, Zbtb12, Zbtb14, Zbtb16, Zbtb2, Zbtb20, Zbtb22, Zbtb3, Zbtb32, Zbtb33, Zbtb34, Zbtb40, Zbtb42, Zbtb45, Zbtb46, Zbtb6, Zbtb8b, Zc2hc1a, Zc2hc1c, Zc3h12b, Zc3h14, Zc3h15l1, Zc3h3, Zc3hav1l, Zcchc12, Zcchc14, Zcchc18, Zcchc24, Zcwpw2, Zdhhc11, Zdhhc15, Zdhhc17, Zdhhc19, Zdhhc21, Zdhhc22, Zdhhc24, Zdhhc25, Zdhhc5, Zeb1, Zfand1, Zfand4, Zfat, Zfhx2, Zfp1, Zfp101, Zfp14, Zfp185, Zfp2, Zfp28, Zfp341, Zfp353, Zfp36l3, Zfp37, Zfp40, Zfp41, Znf454, Zfp551, Zfp568, Zfp605l1, Zfp61, Zfp748, Zfp763, ZFP773, Zfp786, Zfp831, Zfp867, Zfp92, Zfp93, Zfp939, Zfp949, Zfp951, Zfp956, Zfp958, Zfpm2, Zfx, Zfyve26, Zfyve28, Zfyve9, Zg16, Zgrf1, Zhx2, Zhx3, Zic2, Zic3, Zic4, Zic5, Zim1 (PMID 25181051)

Compound: bisphenol A (MeSH C006780)
